# 60S ribosomal subunit, cytoplasmic

Organism: Homo sapiens
Source: CORUM
Purification: inferred by author
Reference: PMID 14681386

Subunits (47):
- RPL10 (ribosomal protein L10): Large ribosomal subunit protein uL16
- RPL10A (ribosomal protein L10a): Large ribosomal subunit protein uL1
- RPL11 (ribosomal protein L11): Large ribosomal subunit protein uL5
- RPL12 (ribosomal protein L12): Large ribosomal subunit protein uL11
- RPL13 (ribosomal protein L13): Large ribosomal subunit protein eL13
- RPL13A (ribosomal protein L13a): Large ribosomal subunit protein uL13
- RPL14 (ribosomal protein L14): Large ribosomal subunit protein eL14
- RPL15 (ribosomal protein L15): Large ribosomal subunit protein eL15
- RPL17 (ribosomal protein L17): Large ribosomal subunit protein uL22
- RPL18 (ribosomal protein L18): Large ribosomal subunit protein eL18
- RPL18A (ribosomal protein L18a): Large ribosomal subunit protein eL20
- RPL19 (ribosomal protein L19): Large ribosomal subunit protein eL19
- RPL21 (ribosomal protein L21): Large ribosomal subunit protein eL21
- RPL22 (ribosomal protein L22): Large ribosomal subunit protein eL22
- RPL23 (ribosomal protein L23): Large ribosomal subunit protein uL14
- RPL23A (ribosomal protein L23a): Large ribosomal subunit protein uL23
- RPL24 (ribosomal protein L24): Large ribosomal subunit protein eL24
- RPL26 (ribosomal protein L26): Large ribosomal subunit protein uL24
- RPL27 (ribosomal protein L27): Large ribosomal subunit protein eL27
- RPL27A (ribosomal protein L27a): Large ribosomal subunit protein uL15
- RPL28 (ribosomal protein L28): Large ribosomal subunit protein eL28
- RPL29 (ribosomal protein L29): Large ribosomal subunit protein eL29
- RPL3 (ribosomal protein L3): Large ribosomal subunit protein uL3
- RPL30 (ribosomal protein L30): Large ribosomal subunit protein eL30
- RPL31 (ribosomal protein L31): Large ribosomal subunit protein eL31
- RPL32 (ribosomal protein L32): Large ribosomal subunit protein eL32
- RPL34 (ribosomal protein L34): Large ribosomal subunit protein eL34
- RPL35 (ribosomal protein L35): Large ribosomal subunit protein uL29
- RPL35A (ribosomal protein L35a): Large ribosomal subunit protein eL33
- RPL36 (ribosomal protein L36): Large ribosomal subunit protein eL36
- RPL36A (ribosomal protein L36a): Large ribosomal subunit protein eL42
- RPL37 (ribosomal protein L37): Large ribosomal subunit protein eL37
- RPL37A (ribosomal protein L37a): Large ribosomal subunit protein eL43
- RPL38 (ribosomal protein L38): Large ribosomal subunit protein eL38
- RPL39 (ribosomal protein L39): Large ribosomal subunit protein eL39
- RPL4 (ribosomal protein L4): Large ribosomal subunit protein uL4
- RPL41 (ribosomal protein L41): Small ribosomal subunit protein eS32
- RPL5 (ribosomal protein L5): Large ribosomal subunit protein uL18
- RPL6 (ribosomal protein L6): Large ribosomal subunit protein eL6
- RPL7 (ribosomal protein L7): Large ribosomal subunit protein uL30
- RPL7A (ribosomal protein L7a): Large ribosomal subunit protein eL8
- RPL8 (ribosomal protein L8): Large ribosomal subunit protein uL2
- RPL9 (ribosomal protein L9): Large ribosomal subunit protein uL6
- RPLP0 (ribosomal protein lateral stalk subunit P0): Large ribosomal subunit protein uL10
- RPLP1 (ribosomal protein lateral stalk subunit P1): Large ribosomal subunit protein P1
- RPLP2 (ribosomal protein lateral stalk subunit P2): Large ribosomal subunit protein P2
- UBA52 (ubiquitin A-52 residue ribosomal protein fusion product 1): Ubiquitin-ribosomal protein eL40 fusion protein

Synonyms: large ribosomal subunit, cytoplasmic
Functions: cytoplasm; translation
